MNXR134484: 22-beta-hydroxycholesterol 20-alpha-hydroxylation

Reaction: (20R,22R)-20,22-dihydroxycholesterol (MNXM1200) + NADP(+) (MNXM5) + H2O (WATER) = H(+) (MNXM1) + O2 (MNXM735438) + NADPH (MNXM738702) + (22R)-hydroxycholesterol (MNXM90173)
Mass and charge balanced.
EC numbers: 1.14.15.6 (cholesterol monooxygenase (side-chain-cleaving))

The same reaction in each source database:
- ModelSEED rxn03322 (22-beta-hydroxycholesterol 20-alpha-hydroxylation; (side-chain-cleaving); 22beta-Hydroxycholesterol:oxygen oxidoreductase; RXN66-338.c): NADPH + O2 + H+ + 22beta-Hydroxycholesterol = H2O + NADP + 20alpha,22beta-Dihydroxycholesterol
- VMH HMR_1928: O2 + h + Nicotinamide adenine dinucleotide phosphate - reduced + Cholest-5-En-3Beta,22R-Diol => Water + Nicotinamide adenine dinucleotide phosphate + Cholest-5-En-3Beta,20R,22R-Triol
